NDUFV1: innate immunity interactions
Curated in InnateDB. Organism: Homo sapiens.

ADRB2 interacts with NDUFV1 (physical association). coimmunoprecipitation, epithelial cell, embryonic kidney cell line, PMID 23798571; affinity chromatography technology, PMID 23798571